Relations of Homo sapiens RRAGC in Comparative Toxicogenomics Database, through Pathway Commons
This database curates links between chemicals and genes. Its gene-to-gene pairs are inferred by rule, often only because both genes are linked to the same chemical, so the cited papers may not show a direct effect.

RRAGC has its expression controlled by INS [PMID 28628672]; NOG [PMID 27188386]; PPARA [PMID 19710929].
RRAGC is affected by (-)-demecolcine [PMID 23649840]; 3-isobutyl-1-methyl-7H-xanthine [PMID 28628672]; CGP 52608 [PMID 28238834]; Copper [PMID 20971185]; Delta(9)-tetrahydrocannabinol [PMID 29691375]; Enterolactone [PMID 19167446]; FR900359 [PMID 37730182]; Lactic Acid [PMID 30851411]; N(alpha)-methyl-L-tryptophan [PMID 31054353]; Resveratrol [PMID 23557933]; Vincristine [PMID 23649840]; acrylamide [PMID 32763439]; all-trans-retinoic acid [PMID 23724009]; aristolochic acid A [PMID 33212167]; benzene [PMID 19162166]; bisphenol A [PMID 25181051, 29275510, 33670352]; bisphenol F [PMID 28628672]; caffeine [PMID 35688186]; capsaicin [PMID 36044967]; carbamazepine [PMID 25979313]; cobalt dichloride [PMID 19320972, 19376846]; copper(II) sulfate [PMID 19549813]; coumestrol [PMID 19167446]; crocidolite asbestos [PMID 18687144]; cyclosporin A [PMID 20106945, 25562108].
RRAGC is affected by dexamethasone [PMID 28628672]; disodium selenite [PMID 18175754]; dorsomorphin [PMID 27188386]; ethyl methanesulfonate [PMID 23649840]; formaldehyde [PMID 23649840]; indometacin [PMID 28628672]; methyl methanesulfonate [PMID 23649840]; paracetamol [PMID 22230336]; perfluorononanoic acid [PMID 32588087]; phenobarbital [PMID 19159669]; phenylmercury acetate [PMID 26272509, 27188386]; pirinixic acid [PMID 19710929]; silicon dioxide [PMID 25895662]; sunitinib [PMID 31533062]; temozolomide [PMID 31758290]; testosterone [PMID 33359661]; trichostatin A [PMID 28542535]; troglitazone [PMID 19140230]; urethane [PMID 28818685]; valproic acid [PMID 23179753, 25979313, 28001369, 29154799].
RRAGC is in a complex with RORA.